A compound

## Properties
Formula: C10H16N2O10PR

## Reactions
LysW-L-glutamate + ATP <=> this compound + ADP (R10930, EC 2.7.2.19, 2.7.2.-)
this compound + NADPH + H+ <=> LysW-L-glutamate 5-semialdehyde + NADP+ + Orthophosphate (R10931, EC 1.2.1.106)

## Pathways
Arginine biosynthesis (map00220)
Metabolic pathways (map01100)
2-Oxocarboxylic acid metabolism (map01210)
Biosynthesis of amino acids (map01230)

## Modules
Ornithine biosynthesis, mediated by LysW, glutamate => ornithine (M00763)

This compound is LysW-L-glutamyl 5-phosphate.
KEGG compound C20949
Also called: [Amino-group carrier protein]-C-terminal-gamma-(5-phospho-L-glutamyl)-L-glutamate

## Cross-references
PubChem: 254741411
